Ortholog: proline/serine-rich coiled-coil protein 1
KEGG ortholog K21443
Symbol: PSRC1

[Functional classification]
- KEGG Orthology (KO) > Brite Hierarchies > Protein families: genetic information processing > Chromosome and associated proteins
- Chromosome and associated proteins > Eukaryotic type > Centrosome formation proteins > Spindle formation proteins

[Genes in model organisms]
- Homo sapiens (human): PSRC1
- Mus musculus (house mouse): Psrc1
- Rattus norvegicus (rat): Psrc1

[References]
- Lo PK and Wang FF. Cloning and characterization of human and mouse DDA3 genes. Biochim Biophys Acta 1579:214-8 (2002) PMID:12427559
